ST6GALNAC2 (Homo sapiens): relations recorded in Comparative Toxicogenomics Database
Pathway Commons computed the links between genes from records about chemicals. Many just mean that two genes share a chemical or a treatment in the cited papers.

ST6GALNAC2 has its expression controlled by NOG [PMID 27188386]; PPARA [PMID 19710929]; TGFB1 [PMID 30165855].
ST6GALNAC2 is affected by (-)-epigallocatechin 3-gallate [PMID 22079256]; 17beta-estradiol [PMID 30165855]; CGP 52608 [PMID 28238834]; S-(1,2-dichlorovinyl)-L-cysteine [PMID 35811015]; aflatoxin B1 [PMID 22100608, 33354967]; all-trans-retinoic acid [PMID 16249480, 17045167]; benzo[a]pyrene [PMID 20064835, 27195522, 27901495]; butanal [PMID 26079696]; cadmium atom [PMID 24376830]; calcitriol [PMID 26485663]; dorsomorphin [PMID 27188386]; doxorubicin [PMID 30031762]; lead(0) [PMID 31636367]; lipopolysaccharide [PMID 35811015]; mifepristone [PMID 17584828]; panobinostat [PMID 27188386]; pentanal [PMID 26079696]; perfluorononanoic acid [PMID 32588087]; phenylmercury acetate [PMID 26272509, 27188386]; pirinixic acid [PMID 19710929]; potassium chromate [PMID 22079256]; silicon dioxide [PMID 25895662]; sodium arsenite [PMID 28589171]; sodium dodecyl sulfate [PMID 31734321]; sunitinib [PMID 31533062].
ST6GALNAC2 is affected by trichostatin A [PMID 24935251]; valproic acid [PMID 23179753, 24383497, 26272509].
ST6GALNAC2 is in a complex with RORA.